tcf7l1b (ZFIN:ZDB-GENE-991110-10)
Organism: Danio rerio
Type: Gene Ontology causal activity model

Annotated activities:
- tcf7l1b acts causally upstream of or within midbrain development [PMID 17215296]
- tcf7l1b acts causally upstream of or within positive regulation of cell population proliferation [PMID 19176587]
- tcf7l1b acts causally upstream of or within generation of neurons [PMID 19176587]
- tcf7l1b acts causally upstream of or within not spinal cord dorsal/ventral patterning [PMID 19176587]
- tcf7l1b acts causally upstream of or within cell proliferation in dorsal spinal cord [PMID 18062957]
- tcf7l1b acts causally upstream of or within endothelial cell fate specification [PMID 23707897]
- tcf7l1b acts causally upstream of or within embryonic pattern specification [PMID 15366005]
- tcf7l1b acts causally upstream of or within heart development [PMID 23707897]
- tcf7l1b acts causally upstream of or within hindbrain development [PMID 15659486]
- tcf7l1b acts causally upstream of or within rostrocaudal neural tube patterning [PMID 17215296]
- tcf7l1b acts causally upstream of or within brain segmentation [PMID 15659486]